One subsystem of Curated model of A. baumannii ATCC 19606 (BioModels MODEL2406250008), a genome-scale metabolic model of Acinetobacter baumannii ATCC 19606 = CIP 70.34 = JCM 6841: 2 reactions and 3 genes.

1. octanoyl-[acp]:protein N6-octanoyltransferase, EC 2.3.1.181
   Octanoyl-[acp] + Apoprotein <-> Acyl-carrier protein + Protein N6-(octanoyl)lysine  (cytoplasm)
   Genes: PROKKA_01873

2. protein N6-(octanoyl)lysine:sulfur sulfurtransferase, EC 2.8.1.8
   2 S-Adenosyl-L-methionine + Protein N6-(octanoyl)lysine + 2 L-Cysteine <-> 2 L-Methionine + 2 5'-Deoxyadenosine + Protein N6-(lipoyl)lysine + 2 L-Alanine  (cytoplasm)
   Genes: PROKKA_02219 and PROKKA_02980

Subsystem: Lipoic acid metabolism